Enzyme: Transferred to 1.14.19.71
EC 1.14.21.10
Class: Oxidoreductases > Acting on paired donors, with incorporation or reduction of molecular oxygen > With NADH or NADPH as one donor, and the other dehydrogenated

Reactions in KEGG:
  Tryprostatin A + [Reduced NADPH---hemoprotein reductase] + Oxygen <=> Fumitremorgin C + [Oxidized NADPH---hemoprotein reductase] + 2 H2O (R10416)

Comment:
  Transferred entry: fumitremorgin C synthase. Now EC 1.14.19.71, fumitremorgin C synthase

History:
  EC 1.14.21.10 created 2013, deleted 2018
